PreQ1 regulon
Streptococcus agalactiae 2603V/R, RegPrecise 3

Biological process: Queuosine biosynthesis
Effector: Pre-queuosine1
Regulator family: RF00522
Regulog: PreQ1 - Streptococcaceae
Regulator type: RNA regulatory element
Size: 2 genes in 1 operons
Method: comparative genomics reconstruction; positions are relative to the first gene's start codon

Regulated operons:
Operon iunH-qrtT
  Element: TCTCGGACTGGTTCG... at -189 (score 46.4)
  iunH (SAG0528): preQ1-regulated inosine-uridine nucleoside hydrolase (EC 3.2.2.1)
  qrtT (SAG0527): Substrate-specific component STY3230 of queuosine-regulated ECF transporter
